Possible Homo sapiens genes, matched automatically to the figure's text: MMP2, PDCD4, MMP9, VEGFA

Caption: Schematic diagram of the roles of miR-21 and the PDCD4/c-Jun signalling pathway in renal cell carcinoma. The overexpression of miR-21 and the reduced PDCD4 expression, leading to the activation of c-Jun, further increased the levels of MMP2, MMP9, ANG-1 and VEGFA, which promoted tumour cell migration, invasion and angiogenesis. PDCD4, programmed cell death protein 4; miR, microRNA; VEGF, vascular endothelial growth factor; MMP, matrix metalloproteinase.
Paper: MicroRNA-21 contributes to renal cell carcinoma cell invasiveness and angiogenesis via the PDCD4/c-Jun (AP-1) signalling pathway. Bo Fan, et al. Int J Oncol. 2020 Jan;56(1):178-192. PMC6910186, F8
Pathway figure: Roles of miR-21 and the PDCD4/c-Jun signalling pathway in renal cell carcinoma
